Organism: Escherichia coli K-12 MG1655
Source: EcoCyc 27.1

Steps:
1. a menaquinone + 5 H+ [in] + NADH [in] => 4 H+ [out] + a menaquinol + NAD+ [in] (EC 7.1.1; location: inner membrane (sensu Gram-negative Bacteria))
   enzyme: NADH:menaquinone oxidoreductase (H+-transporting), encoded by nuoB (b2287) + nuoC (b2286) + nuoE (b2285) + nuoF (b2284) + nuoG (b2283) + nuoI (b2281) + nuoN (b2276) + nuoM (b2277) + nuoL (b2278) + nuoK (b2279) + nuoJ (b2280) + nuoH (b2282) + nuoA (b2288); evidence: experimental, PMID 9063459, 27118783
2. a menaquinol + fumarate [in] <=> a menaquinone + succinate [in] (EC 1.3.5.1; location: inner membrane (sensu Gram-negative Bacteria))
   enzyme: fumarate reductase, encoded by frdD (b4151) + frdC (b4152) + frdB (b4153) + frdA (b4154); cofactors: [2Fe-2S] iron-sulfur cluster, [3Fe-4S] iron-sulfur cluster, [4Fe-4S] iron-sulfur cluster, FAD; inhibited by 2-n-heptyl-4-hydroxyquinoline-N-oxide (noncompetitive), a 2-alkyl-dinitrophenol derivative (competitive), a ubiquinol analogue (competitive), oxaloacetate, a 2-alkyl-dinitrophenol derivative (noncompetitive), malonate (competitive), pentachlorophenol (competitive); Km fumarate 5.4 µM, fumarate 20 µM, succinate 1.5 µM, succinate 550 µM; kcat fumarate 177 /s, succinate 14 /s, succinate 30 /s, fumarate 230 /s, succinate 15 /s, fumarate 250 /s; evidence: experimental, PMID 10833406, 3910107, 3285122, 796407, 14109218, 4574693, 3538014, 6754697

Genes (17): nuoB, nuoC, nuoE, nuoF, nuoG, nuoI, nuoN, nuoM, nuoL, nuoK, nuoJ, nuoH, nuoA, frdD, frdC, frdB, frdA

The pathway described above is: NADH to fumarate electron transfer

Identifier: PWY0-1336
Pathway class: Anaerobic Respiration; Electron Transfer
Evidence: experimental
References: PMID 6387427, 9230919, 12600193, 36948656, 9063459

Summary:
In the respiratory chain formed by NADH dehydrogenase I (NDH-1) and fumarate reductase (FRD) the transfer of electrons from NADH to fumarate is coupled to the generation of a proton-motive force across the cytoplasmic membrane. Two electrons are transferred from the NADH oxidation site of NDH-1 to the fumarate reduction site of FRD by a menaquinone pool. 

Anaerobic growth of E. coli K-12 with fumarate operates preferentially with NDH-I. Electron transport from NADH to fumarate decreases significantly in a strain lacking NDH-I compared to wild-type. No significant decrease occurs in a strain lacking NADH dehydrogenase II (NDH-II) [PMID 9063459] 

By analogy to the related enzyme from mitochondria, NDH-I is believed to function as a proton pump translocating 4 H+ per NADH oxidized (2e-), however, a lower ratio of 3H+/2e- has also been proposed [PMID 22392981]. The H+/e- ratio for NDH-1 is at least 1.5 [PMID 8892824]. Fumarate reductase does not contribute to the generation of proton potential [PMID 10373108]. Proton pumping by NDH-I is the only mechanism for PMF generation in the NADH to fumarate electron transport chain [PMID 9063459] 

Expression of the nuo operon, encoding NDH-1 is stimulated by fumarate [PMID 9063459]. Expression of the frd operon is repressed by the preferred electron acceptors, oxygen and nitrate and induced by fumarate [PMID 2999070, 3298218, 3035558].
